Curated chemical-gene interactions, Comparative Toxicogenomics Database
Organism: Mus musculus

Interactions in context:
- the compound inhibits the reaction [Chlorpyrifos results in decreased expression of CAT mRNA] (PMID 32955216)
- the compound inhibits the reaction [Chlorpyrifos results in decreased expression of GCLC mRNA] (PMID 32955216)
- the compound inhibits the reaction [Chlorpyrifos results in decreased expression of GCLM mRNA] (PMID 32955216)
- the compound inhibits the reaction [Chlorpyrifos results in decreased expression of GPX1 mRNA] (PMID 32955216)
- the compound inhibits the reaction [Chlorpyrifos results in decreased expression of LDHA mRNA] (PMID 32955216)
- the compound inhibits the reaction [Chlorpyrifos results in decreased expression of NOX4 mRNA] (PMID 32955216)
- the compound inhibits the reaction [Chlorpyrifos results in increased expression of SCD1 mRNA] (PMID 32955216)
- the compound inhibits the reaction [Chlorpyrifos results in increased expression of SOD2 mRNA] (PMID 32955216)

Effects on cell and tissue processes:
- the compound inhibits the reaction [Chlorpyrifos results in increased alkaline phosphatase activity], in Serum (PMID 32955216)
- the compound inhibits the reaction [[Chlorpyrifos affects lipid catabolic process] which results in increased abundance of Malondialdehyde], in Liver (PMID 32955216)
- the compound inhibits the reaction [Chlorpyrifos results in decreased mitochondrion organization], in Hepatocytes (PMID 32955216)
- the compound inhibits the reaction [Chlorpyrifos results in decreased superoxide dismutase activity], in Liver (PMID 32955216)

Compound: Hydrogen (MeSH D006859)
